Candidate Homo sapiens genes, from OCR of the figure and alias matching: BMP2, LATS1, LATS2

Caption: Mechanisms Underlying Micropatterning-Mediated Regulation of Cell Behavior. Micropatterning can influence cell behavior through various mechanisms, including: Integrin Signaling: Integrins sense mechanical signals from external micropatterns and recruit proteins like Talin and vinculin, thereby regulating F-actin assembly. This leads to cytoskeletal remodeling and consequent changes in cell behavior. Focal Adhesion Kinase (FAK) and Rho-associated kinase (ROCK) Pathway: Integrins transmit mechanical signals to FAK, which activates the ROCK signaling pathway. This pathway further regulates F-actin dynamics, impacting cell behavior. FAK can also activate the BMP2 signaling pathway, influencing gene expression through p-Smad phosphorylation. LATS1/2 Activation: F-actin’s influence extends to the activation of LATS1/2, which governs the phosphorylation of YAP/TAZ. This phosphorylation determines whether YAP enters the nucleus and binds to TEAD, ultimately affecting gene expression. The LINC complex and Lamin also play pivotal roles in this process. Notch Signaling: Micropatterning can also modulate cell behavior through the Notch signaling pathway. Notch activation results in the production of Notch intracellular domain (NICD), which can bind to DNA binding protein RBP-J (also known as CSL or CBF1) to regulate gene expression. These intricate mechanisms collectively contribute to the regulation of various cellular behaviors in response to micropatterns, providing a deeper understanding of the cellular responses observed in micropatterning experiments.
Paper: Advances in Regulating Cellular Behavior Using Micropatterns. Yizhou Li, et al. Yale J Biol Med. 2023 Dec;96(4):527-547. PMC10751872, F3
Pathway figure: Advances in Regulating Cellular Behavior Using Micropatterns
